Automatic matches of the figure's words to Homo sapiens gene names (unchecked): GFAP, RAC1, PHLPP1

Caption: Chaperone mediated autophagy mechanism. The scheme shows the principal events in CMA mediated translocation of proteins through the lysosomal membrane and known regulatory mechanisms. (A) LAMP-2A exist as an inactive oligomer at the lysosomal membrane. CMA protein substrates containing KFERQ motifs and HSC70 can bind to the cytosolic tail of LAMP-2A with similar affinity. The short C-terminal tail of LAMP-2A exposed to the cytoplasm and conformed by 12 amino acids probably binds to the chaperone and the substrate in a competitive manner. However, on the substrate, binding sites for HSC70 and LAMP-2A do not overlap allowing the HSC70-substrate complexes to interact with LAMP-2A oligomer in a substrate dependent manner. (B) In a dynamic fashion, GFAP favors the formation of high molecular weight aggregates of LAMP2A. Somehow, coupled and simultaneous binding of the substrate to HSC70 and LAMP-2A is sensed by the transmembrane domains of the LAMP-2A for rearrangements in the supramolecular complexes. Next, substrate unfolding and translocation to the lysosomal lumen occurs. A lysosomal-HSC70 (Lys-hsc70) collaborates in this process. (C) A signaling pathway involving phosphorylating and dephosphorylating signals, where AKT, MTORC2, PHLPP1, RAC1, and GFAP, regulate the stabilization of the LAMP-2A complex at lysosomal membranes.
Paper: Chaperone Mediated Autophagy in the Crosstalk of Neurodegenerative Diseases and Metabolic Disorders. Iván E. Alfaro, et al. Front Endocrinol (Lausanne). 2018;9:778. PMC6365421, Figure 1
Pathway figure: Chaperone mediated autophagy mechanism
